gamma-linolenate (Homo sapiens): relations recorded in Recon X
Pathway Commons derived these pairs by rule from the database's reactions. Any PMIDs belong to those reactions, and may not test the pair.

gamma-linolenate is produced from adenosine 5'-monophosphate [PMID 15292367]; gamma-linolenoyl-CoA(4-) [PMID 15292367].
gamma-linolenate is used to produce adenosine 5'-monophosphate [PMID 8584017, 15292367]; gamma-linolenoyl-CoA(4-) [PMID 8584017, 15292367].
gamma-linolenate reacts with coenzyme A(4-) [PMID 8584017, 15292367].